Aldoxorubicin (USAN/INN)
KEGG drug D10383

[Properties]
  Formula: C37H42N4O13
  Exact mass: 750.2748
  Mol weight: 750.7484

[Efficacy]
  Antineoplastic, Topoisomerase II inhibitor

[Targets]
  TOP2

[Interactions]
  Drug interaction

[Class]
  Antineoplastic
  DG01682  Anthracycline antineoplastic

[Classification]
  Drug groups > Antineoplastic > DG01682  Anthracycline antineoplastic > DG01726  Aldoxorubicin
  Target-based classification of drugs > Enzymes > Isomerases (EC5) > DNA topoisomerase > TOP2

[Comment]
  Chemical structure group: DG01726

[Cross-references]
  CAS: 1361644-26-9
  PubChem: 172232476
